Enzyme: VPS18
Organism: Homo sapiens
Modification: monoubiquitination
Protein name: Vacuolar protein sorting-associated protein 18 homolog

Substrates and sites (the sources may list a subunit or partner of the modifying enzyme):
1. GGA3: Lys258 [SIGNOR; PMID 16996030]